TTTY23 (Homo sapiens): relations recorded in Comparative Toxicogenomics Database

TTTY23 is affected by valproic acid [PMID 29154799].